Reaction: Phosphate + Inosine <-> Hypoxanthine + D-Ribose 1-phosphate (SABIO-RK)

Bos taurus: purine-nucleoside phosphorylase (EC 2.4.2.1). Source: The partial purification and characterization of purine nucleoside phosphorylase from mammalian mitochondria (PMID 7838140).
  Phosphate + Inosine => D-Ribose 1-phosphate + Hypoxanthine; tissue liver; rate law Michaelis-Menten; pH 7.4; concentration(Inosine) 0 to 0.001 M, Km(Inosine) 2.3e-05 M
  Phosphate + Inosine => D-Ribose 1-phosphate + Hypoxanthine; tissue liver; rate law Michaelis-Menten; pH 7.4; Km(Phosphate) 0.00047 M, concentration(Inosine) 0.001 M
  Hypoxanthine + D-Ribose 1-phosphate => Phosphate + Inosine; tissue liver; rate law Michaelis-Menten; pH 7.4; concentration(Hypoxanthine) 0 to 0.0005 M, Km(Hypoxanthine) 2e-06 M, concentration(D-Ribose 1-phosphate) 0.00167 M
  Hypoxanthine + D-Ribose 1-phosphate => Phosphate + Inosine; tissue liver; rate law Michaelis-Menten; pH 7.4; concentration(Hypoxanthine) 0.0005 M, concentration(D-Ribose 1-phosphate) 0 to 0.00167 M, Km(D-Ribose 1-phosphate) 0.000163 M
  Inosine + Phosphate => D-Ribose 1-phosphate + Hypoxanthine; tissue liver; inhibited by 8-Aminoguanosine; rate law Competitive inhibition; pH 7.4; Ki(8-Aminoguanosine) 5e-07 M, concentration(Inosine) 1e-05 to 0.0004 M
  Inosine + Phosphate => D-Ribose 1-phosphate + Hypoxanthine; tissue liver; inhibited by Guanine arabinoside; rate law Competitive inhibition; pH 7.4; Ki(Guanine arabinoside) 0.000381 M, concentration(Inosine) 1e-05 to 0.0004 M
Homo sapiens: purine-nucleoside phosphorylase (EC 2.4.2.1), LACC1 (Q8IV20). Source: FAMIN Is a Multifunctional Purine Enzyme Enabling the Purine Nucleotide Cycle (PMID 31978345).
  Phosphate + Inosine => D-Ribose 1-phosphate + Hypoxanthine; Vmax 6.978e-08 mol s^-1 g^-1, concentration(Enzyme) 0.1 mg/ml, concentration(Inosine) 0 to 0.0001 M, Km(Inosine) 4.1e-05 M
Pseudomonas aeruginosa: S-methyl-5'-thioinosine phosphorylase (EC 2.4.2.44), PA3004 (Q9HZK1). Source: Methylthioinosine phosphorylase from Pseudomonas aeruginosa. Structure and annotation of a novel enzyme in quorum sensing (PMID 21197954).
  Inosine + Phosphate => D-Ribose 1-phosphate + Hypoxanthine